A KEGG ortholog group

[Pathways]
- Neurotrophin signaling pathway (map04722)

[Diseases]
- Ventriculomegaly and arthrogryposis (H02776)
- Spastic paraplegia, intellectual disability, nystagmus, and obesity (H02777)

This ortholog is ankyrin repeat-rich membrane spanning protein.
KEGG ortholog K12460
Symbol: KIDINS220, ARMS

[Genes in model organisms]
- Homo sapiens (human): KIDINS220
- Mus musculus (house mouse): Kidins220
- Drosophila melanogaster (fruit fly): Arms
- Caenorhabditis elegans (nematode): kdin-1
- Rattus norvegicus (rat): Kidins220
- Danio rerio (zebrafish): kidins220b, kidins220a

[References]
- Kong H et al. An evolutionarily conserved transmembrane protein that is a novel downstream target of neurotrophin and ephrin receptors. J Neurosci 21:176-85 (2001) doi:10.1523/JNEUROSCI.21-01-00176.2001
- Arevalo JC et al. A unique pathway for sustained neurotrophin signaling through an ankyrin-rich membrane-spanning protein. EMBO J 23:2358-68 (2004) doi:10.1038/sj.emboj.7600253
